Organism: Homo sapiens
Source: CORUM
Cell line: in vitro; CV-1 cells
Purification: electrophoretic mobility shift assay
Reference: PMID 1944274

Subunits (3):
- FOS (Fos proto-oncogene, AP-1 transcription factor subunit): Protein c-Fos
- JUN (Jun proto-oncogene, AP-1 transcription factor subunit): Transcription factor Jun
- THRA (thyroid hormone receptor alpha): Thyroid hormone receptor alpha

Complex: FOS-JUN-THRA complex
Functions: nucleus; regulation of DNA-templated transcription; cellular response to thyroid hormone stimulus
Drugs: Using CAT gene expression experiments in CV-1 cells, it was shown that liothyronine (T3) enhances the transactivation activity of the FOS-JUN-THRA complex (PMID: 1944274). However, JUN/FOS inhibit thyroid hormone receptor alpha activities.
